(S)-indan-1-ol (cpd39087) in ModelSEED biochemistry

formula C9H10O, charge 0; SMILES O[C@H]1CCc2ccccc21; InChIKey YIAPLDFPUUJILH-VIFPVBQESA-N

Synonyms: (1S)-indan-1-ol; (S)-(+)-1-hydroxyindan

ChEBI 156384

Consumed in:
- NAD + (S)-indan-1-ol <=> NADH + H+ + Indanone (rxn49052)
- NADP + (S)-indan-1-ol <=> NADPH + H+ + Indanone (rxn49053)